SLC2A1 (Homo sapiens): relations recorded in Recon X
The pairs below are inferred automatically from reactions and complexes. Any citations are for those, not for the pair itself.

SLC2A1 catalyses a step that follows the step catalysed by AKR1A1 [PMID 1701966, 2182619, 3103217, 3170580, 3399500, 3839598 and 13 more]; AKR1B1 [PMID 1701966, 2182619, 3103217, 3170580, 3399500, 3839598 and 13 more]; AMY1A [PMID 385176, 890964, 1701966, 2182619, 2656669, 3103217 and 26 more]; AMY1B [PMID 385176, 890964, 1701966, 2182619, 2656669, 3103217 and 26 more]; AMY1C [PMID 385176, 890964, 1701966, 2182619, 2656669, 3103217 and 26 more]; AMY2A [PMID 385176, 890964, 1701966, 2182619, 2656669, 3103217 and 26 more]; AMY2B [PMID 385176, 890964, 1701966, 2182619, 2656669, 3103217 and 26 more]; CYBRD1 [PMID 2656669, 3170580, 8504756, 9230074, 10421229, 11230685 and 3 more]; DBH [PMID 2656669, 3170580, 8504756, 9230074, 10421229, 12750891 and 1 more]; FASN [PMID 1701966, 2182619, 2656669, 3103217, 3109378, 3170580 and 24 more]; GANC [PMID 1701966, 2182619, 2656669, 3103217, 3170580, 3399500 and 26 more]; GBA1 [PMID 1701966, 2182619, 2656669, 3103217, 3170580, 3399500 and 25 more]; LCT [PMID 1701966, 1756912, 1918382, 2182619, 2656669, 3103217 and 56 more]; LYZL1 [PMID 385176, 890964, 1701966, 2182619, 2656669, 3103217 and 26 more]; MAN2C1 [PMID 1701966, 2182619, 3103217, 3399500, 3839598, 7926364 and 4 more]; MGAM [PMID 1560017, 1701966, 1756912, 1918382, 2182619, 2656669 and 53 more]; MOXD1 [PMID 2656669, 3170580, 8504756, 9230074, 10421229, 12750891 and 1 more]; PGGHG [PMID 1701966, 2182619, 2656669, 3103217, 3170580, 3399500 and 24 more]; PYGB [PMID 1701966, 2182619, 2656669, 3103217, 3170580, 3346228 and 25 more]; PYGL [PMID 1701966, 2182619, 2656669, 3103217, 3170580, 3346228 and 25 more]; PYGM [PMID 1701966, 2182619, 2656669, 3103217, 3170580, 3346228 and 25 more]; SI [PMID 807575, 1560017, 1701966, 1756912, 1918382, 2182619 and 58 more]; SLC2A10 [PMID 1701966, 1756912, 1918382, 2182619, 2656669, 3103217 and 48 more]; SLC2A11 [PMID 1701966, 2182619, 2656669, 3103217, 3170580, 3399500 and 24 more]; SLC2A12 [PMID 1701966, 1756912, 1918382, 2182619, 2656669, 3103217 and 48 more].
SLC2A1 catalyses a step that follows the step catalysed by SLC2A14 [PMID 1701966, 1756912, 1918382, 2182619, 2656669, 3103217 and 48 more]; SLC2A2 [PMID 1701966, 1756912, 1918382, 2182619, 2656669, 3103217 and 48 more]; SLC2A3 [PMID 1701966, 1756912, 1918382, 2182619, 2656669, 3103217 and 48 more]; SLC2A4 [PMID 1701966, 1756912, 1918382, 2182619, 2656669, 3103217 and 48 more]; SLC2A6 [PMID 1701966, 1756912, 1918382, 2182619, 2656669, 3103217 and 48 more]; SLC2A7 [PMID 1701966, 2182619, 2656669, 3103217, 3170580, 3399500 and 24 more]; SLC2A8 [PMID 1701966, 1756912, 1918382, 2182619, 2656669, 3103217 and 48 more]; SLC2A9 [PMID 1701966, 2182619, 2656669, 3103217, 3170580, 3399500 and 24 more]; SLC3A1 [PMID 1701966, 2182619, 2656669, 3103217, 3170580, 3399500 and 23 more]; SLC3A2 [PMID 1701966, 2182619, 2656669, 3103217, 3170580, 3399500 and 23 more]; SLC5A1 [PMID 1415574, 1701966, 2182619, 2490366, 2656669, 3103217 and 39 more]; SLC5A10 [PMID 1372904, 1415574, 1701966, 2182619, 2656669, 3103217 and 33 more]; SLC5A12 [PMID 1372904, 1415574, 1701966, 2182619, 2656669, 3103217 and 33 more]; SLC5A2 [PMID 1372904, 1415574, 1701966, 2182619, 2656669, 3103217 and 39 more]; SLC5A3 [PMID 1372904, 1415574, 1701966, 2182619, 2656669, 3103217 and 33 more]; SLC5A9 [PMID 1372904, 1415574, 1701966, 2182619, 2656669, 3103217 and 39 more]; SLC7A9 [PMID 1701966, 2182619, 2656669, 3103217, 3170580, 3399500 and 23 more]; TREH [PMID 1697585, 1701966, 1756912, 1918382, 2182619, 2656669 and 56 more].
SLC2A1 catalyses a step that precedes the step catalysed by AACS [PMID 1701966, 2182619, 3103217, 3399500, 3839598, 7061426 and 8 more]; ACO1 [PMID 1701966, 2182619, 2656669, 3103217, 3170580, 3399500 and 28 more]; ACO2 [PMID 1701966, 2182619, 2656669, 3103217, 3170580, 3399500 and 28 more]; ACSL1 [PMID 1701966, 2182619, 2656669, 3103217, 3170580, 3399500 and 28 more]; ACSL3 [PMID 1701966, 2182619, 2656669, 3103217, 3170580, 3399500 and 28 more]; ACSL4 [PMID 1701966, 2182619, 2656669, 3103217, 3170580, 3399500 and 28 more]; ACSL5 [PMID 1701966, 2182619, 2656669, 3103217, 3170580, 3399500 and 28 more]; AKR1A1 [PMID 1701966, 2182619, 2656669, 3103217, 3170580, 3399500 and 27 more]; AKR1B1 [PMID 1420136, 1701966, 1756912, 1918382, 2112546, 2182619 and 56 more]; AKR7A2 [PMID 1701966, 2182619, 2656669, 3103217, 3170580, 3399500 and 26 more]; AMY1A [PMID 385176, 890964, 1701966, 2182619, 2656669, 3103217 and 26 more]; AMY1B [PMID 385176, 890964, 1701966, 2182619, 2656669, 3103217 and 26 more]; AMY1C [PMID 385176, 890964, 1701966, 2182619, 2656669, 3103217 and 26 more]; AMY2A [PMID 385176, 890964, 1701966, 2182619, 2656669, 3103217 and 26 more]; AMY2B [PMID 385176, 890964, 1701966, 2182619, 2656669, 3103217 and 26 more]; B4GALT1 [PMID 806951, 10759149, 11419947, 11947697, 15384581]; FASN [PMID 1701966, 2182619, 2656669, 3103217, 3109378, 3170580 and 24 more]; GALK1 [PMID 1701966, 2182619, 3103217, 3170580, 3399500, 3839598 and 13 more]; GLRX [PMID 2656669, 3170580, 8504756, 9230074, 10421229, 11297543 and 2 more]; HK1 [PMID 1701966, 1756912, 1871135, 1918382, 2182619, 2656669 and 57 more]; HK2 [PMID 1701966, 1756912, 1871135, 1918382, 2182619, 2656669 and 55 more]; HK3 [PMID 1701966, 1756912, 1871135, 1918382, 2182619, 2656669 and 55 more]; HKDC1 [PMID 1701966, 1756912, 1871135, 1918382, 2182619, 2656669 and 55 more]; LALBA [PMID 806951, 10759149, 11419947, 11947697, 15384581]; LYZL1 [PMID 385176, 890964, 1701966, 2182619, 2656669, 3103217 and 26 more].
SLC2A1 catalyses a step that precedes the step catalysed by OTC [PMID 1701966, 2182619, 3103217, 3399500, 3839598, 7061426 and 8 more]; SLC27A2 [PMID 1701966, 2182619, 2656669, 3103217, 3170580, 3399500 and 28 more]; SLC2A10 [PMID 1701966, 2182619, 2656669, 3103217, 3170580, 3399500 and 24 more]; SLC2A11 [PMID 1701966, 2182619, 2656669, 3103217, 3170580, 3399500 and 24 more]; SLC2A12 [PMID 1701966, 2182619, 2656669, 3103217, 3170580, 3399500 and 24 more]; SLC2A14 [PMID 1701966, 2182619, 2656669, 3103217, 3170580, 3399500 and 24 more]; SLC2A2 [PMID 1701966, 2182619, 2656669, 3103217, 3170580, 3399500 and 24 more]; SLC2A3 [PMID 1701966, 2182619, 2656669, 3103217, 3170580, 3399500 and 24 more]; SLC2A4 [PMID 1701966, 2182619, 2656669, 3103217, 3170580, 3399500 and 24 more]; SLC2A6 [PMID 1701966, 2182619, 2656669, 3103217, 3170580, 3399500 and 24 more]; SLC2A7 [PMID 1701966, 2182619, 2656669, 3103217, 3170580, 3399500 and 24 more]; SLC2A8 [PMID 1701966, 2182619, 2656669, 3103217, 3170580, 3399500 and 24 more]; SLC2A9 [PMID 1701966, 2182619, 2656669, 3103217, 3170580, 3399500 and 24 more]; SLC5A1 [PMID 1701966, 2182619, 2490366, 2656669, 3103217, 3170580 and 31 more]; SLC5A10 [PMID 1372904, 1415574, 1701966, 2182619, 2656669, 3103217 and 33 more]; SLC5A12 [PMID 1372904, 1415574, 1701966, 2182619, 2656669, 3103217 and 33 more]; SLC5A2 [PMID 1372904, 1415574, 1701966, 2182619, 2656669, 3103217 and 33 more]; SLC5A3 [PMID 1372904, 1415574, 1701966, 2182619, 2656669, 3103217 and 33 more]; SLC5A9 [PMID 1372904, 1415574, 1701966, 2182619, 2656669, 3103217 and 34 more].
SLC2A1 controls transport of the chemical D-galactopyranose [PMID 1701966, 2182619, 3103217, 3170580, 3399500, 3839598 and 12 more]; D-glucopyranose [PMID 1701966, 2182619, 2656669, 3103217, 3170580, 3399500 and 24 more]; D-glucosamine [PMID 1701966, 2182619, 2656669, 3103217, 3399500, 3839598 and 5 more]; D-mannose [PMID 1701966, 2182619, 3103217, 3399500, 3839598, 7926364 and 4 more]; dehydroascorbide(1-) [PMID 2656669, 3170580, 8504756, 9230074, 10421229, 12750891 and 1 more].